A KEGG ortholog group

Diseases:
  Early infantile epileptic encephalopathy (H00606)

Functional classification:
  KEGG Orthology (KO) > Brite Hierarchies > Protein families: signaling and cellular processes > Ion channels
  Ion channels > Voltage-gated cation channels > Potassium channel, voltage-gated (Kv)

This ortholog is potassium voltage-gated channel Shaw-related subfamily C member 2.
KEGG ortholog K04888
Symbol: KCNC2, KV3.2

Genes in model organisms:
  Homo sapiens (human): KCNC2
  Mus musculus (house mouse): Kcnc2
  Rattus norvegicus (rat): Kcnc2
  Danio rerio (zebrafish): kcnc2

Cross-references:
  GO: 0005251
  TC: 1.A.1.2

References:
  Lau D et al. Impaired fast-spiking, suppressed cortical inhibition, and increased susceptibility to seizures in mice lacking Kv3.2 K+ channel proteins. J Neurosci 20:9071-85 (2000) doi:10.1523/JNEUROSCI.20-24-09071.2000
